RHEA:30715: geraniol isomerase

Enzyme classification: EC 5.4.4.4, geraniol isomerase
Equation: (2E)-geraniol = (S)-linalool
Left side:
- (2E)-geraniol [geraniol]: CHEBI:17447; formula C10H18O, charge 0; SMILES CC(C)=CCC/C(C)=C/CO
Right side:
- (S)-linalool: CHEBI:98; formula C10H18O, charge 0; SMILES C=C[C@@](C)(O)CCC=C(C)C
Reaction SMILES (left to right): CC(C)=CCC/C(C)=C/CO>>C=C[C@@](C)(O)CCC=C(C)C
Status: approved, chemically balanced.
Cross-references: KEGG R09708; MetaCyc RXN-12336
Specific form of: linalool = (2E)-geraniol (RHEA:54656)

Enzymes curated in Swiss-Prot (1 proteins, 1 organisms):
- Castellaniella defragrans (strain DSM 12143 / CCUG 39792 / 65Phen) (Alcaligenes defragrans): ldi, Linalool dehydratase/isomerase (E1XUJ2; experimental; PMID:20663876, PMID:21950166, PMID:27062179, PMID:28068311)

Literature: PMID:25076942, PMID:21950166, PMID:20663876
